Pathway figure: Identification of a novel conserved signaling motif in CD200 receptor required for its inhibitory function
Paper: Identification of a novel conserved signaling motif in CD200 receptor required for its inhibitory function. Laura M. Timmerman, et al. PLoS One. 2021;16(3):e0244770. PMC8007030, F1
Automatic matches of the figure's words to Homo sapiens gene names (unchecked): CD200R1, DOK2, AKT2, AKT3, AKT1, MAPK3, MAPK1, EIF2AK3, RPS6, CXCL8

Caption: p-Akt is inhibited by Dok2, which also reqruits RasGAP. RasGAP inhibits p-Erk, resulting in inhibition of IL-8. Inhibition of p-rpS6 by CD200R is a result of the inhibition of both p-Akt and p-Erk, although CD200R-mediated p-rpS6 inhibition might also be the result of another yet unknown pathway. This figure was adapted from Van der Vlist et al. [].
